VACTERL/VATER association
KEGG disease H01195
Category: Congenital malformation

The acronym VATER/VACTERL association refers to the rare, non-random co-occurrence of vertebral defects (V), anorectal malformations (A), cardiac defects (C), tracheo-esophageal fistula with or without esophageal atresia (TE), renal malformations (R), and limb defects (L). It is typically defined by the presence of at least three of these cardinal features. The aetiology has been identified only in a small fraction of patients to date, likely due to factors such as a high degree of clinical and causal heterogeneity, the largely sporadic nature of the disorder, and the presence of many similar conditions. Chromosomal abnormalities have been described in rare individual cases and proposed as possible causal factors, including: deletions of distal 13q, ring chromosome 12, and 6q; duplication on 9q; mutations in PTEN, HOXD13, and ZIC3; and a mitochondrial substitution.

## Genes
- PTEN (phosphatase and tensin homolog)
- HOXD13 (homeobox D13)
- (VACTERLX) ZIC3 (Zic family zinc finger 3)
- (VCTERL) WBP11 (WW domain binding protein 11)

## Pathways
- p53 signaling pathway (hsa04115)
- mTOR signaling pathway (hsa04150)

## Subgroups
- VACTERL association, X-linked (VACTERLX)
- VCTERL syndrome

## Classification
- Human diseases in ICD-11 classification > 20 Developmental anomalies > Multiple developmental anomalies or syndromes > LD2F  Syndromes with multiple structural anomalies, without predominant body system involvement

## Cross-references
- ICD-11: LD2F.11
- MeSH: C564752
- OMIM: 276950 192350 314390 619227

## References
- Schramm C et al. De novo microduplication at 22q11.21 in a patient with VACTERL association. Eur J Med Genet 54:9-13 (2011) PMID:20849991 [description, gene]
- Solomon BD. VACTERL/VATER Association. Orphanet J Rare Dis 6:56 (2011) PMID:21846383 [description]
- Hilger A et al. Familial occurrence of the VATER/VACTERL association. Pediatr Surg Int 28:725-9 (2012) PMID:22422375 [description, environmental factor]
- Reardon W et al. A novel germline mutation of the PTEN gene in a patient with macrocephaly, ventricular dilatation, and features of VATER association. J Med Genet 38:820-3 (2001) PMID:11748304 [gene]
- Garcia-Barcelo MM et al. Identification of a HOXD13 mutation in a VACTERL patient. Am J Med Genet A 146A:3181-5 (2008) PMID:19006232 [gene]
- Wessels MW et al. Polyalanine expansion in the ZIC3 gene leading to X-linked heterotaxy with VACTERL association: a new polyalanine disorder? J Med Genet 47:351-5 (2010) PMID:20452998 [gene]
- Martin EMMA et al. Heterozygous loss of WBP11 function causes multiple congenital defects in humans and mice. Hum Mol Genet 29:3662-3678 (2020) doi:10.1093/hmg/ddaa258
